Pathway figure: Heme synthesis
Paper: Porphyria Cutanea Tarda: A Multifactorial Disease. Alexander Muacevic, et al. Cureus. 2025 Jul 15;17(7). PMC12351416, F4

Caption: Pathway of heme synthesis, major urinary metabolites, and inhibition by heavy metalsAdapted from [10]
